P300-PIAS3-SMAD3 (EP300-PIAS3-SMAD3)
Signalling relations curated in SPIKE. Organism: Homo sapiens.
Transcryption activation complexmediated by the general coactivator EP300

Proc Natl Acad Sci U S A.101:99-104

- Complex with members: EP300, PIAS3, SMAD3